(3beta,9beta)-4alpha-demethyl-4alpha-methylhydroxy-9,19-cyclolanost-24-en-3-ol (cpd46804) in ModelSEED biochemistry

formula C30H50O2, charge 0, mass 442.724; SMILES CC(C)=CCC[C@@H](C)[C@H]1CC[C@@]2(C)[C@@H]3CC[C@H]4[C@](C)(CO)[C@@H](O)CC[C@@]45C[C@@]35CC[C@]12C; InChIKey UTTLWQMTEWKFNX-BPYUMQNDSA-N

MetaCyc CPD-23706

Formed in:
- O2 + 2 H+ + Cycloartenol + 2 FERROCYTOCHROME-B5 <=> H2O + 2 FERRICYTOCHROME-B5 + (3beta,9beta)-4alpha-demethyl-4alpha-methylhydroxy-9,19-cyclolanost-24-en-3-ol (rxn57828)
Consumed in:
- O2 + 2 H+ + 2 FERROCYTOCHROME-B5 + (3beta,9beta)-4alpha-demethyl-4alpha-methylhydroxy-9,19-cyclolanost-24-en-3-ol <=> 2 H2O + 2 FERRICYTOCHROME-B5 + (3beta,9beta)-4alpha-demethyl-4alpha-formyl-9,19-cyclolanost-24-en-3-ol (rxn59511)